fluoroaluminum
Homo sapiens, Comparative Toxicogenomics Database, MeSH C053629

Fluoroaluminum results in increased expression of mRNA:
- IGF2, IGFBP5 (PMID 11996908)

Fluoroaluminum results in increased expression of protein:
- IGF2, IGFBP5 (PMID 11996908)

Interactions in context:
- fluoroaluminum promotes the reaction [ABCB1 protein mutant form binds to 8-azidoadenosine 5'-triphosphate] (PMID 11027628)

Effects on cell and tissue processes:
- fluoroaluminum results in increased activation of adenylate cyclase activity, in Trabecular Meshwork, Subcellular Fractions (PMID 8103041)
